alpha-aminobutyric acid
Homo sapiens, Comparative Toxicogenomics Database, MeSH C012223

Effects on cell and tissue processes:
- [Cantharidin affects regulation of cellular metabolic process] which results in decreased abundance of alpha-aminobutyric acid, in Hepatocytes, Cell Line (PMID 32726682)
- [Zoledronic Acid affects regulation of cellular metabolic process] which results in decreased abundance of alpha-aminobutyric acid, in Kidney Tubules, Proximal, Epithelial Cells, Cell Line (PMID 28871336)
